Schematic diagram illustrated how core fucosylation regulated alveolar epithelial cells senescence in pulmonary fibrosis through TGFB/Smad2/3 pathway in vivo and in vitro
Core fucosylation regulates alveolar epithelial cells senescence through activating of transforming growth factor-β pathway in pulmonary fibrosis. Yu Jiang, et al. Aging (Albany NY). 2023 Sep 30;15(18):NA. PMC10564423, F8

The schematic diagram illustrated how core fucosylation regulated alveolar epithelial cells senescence in pulmonary fibrosis through TGF-β/Smad2/3 pathway in vivo and in vitro. Blocking core fucosylation modification of TGF-βR could reduce the activation of the downstream pathways of TGF-β, obstructing the process of AECs senescence and partially ameliorating lung fibrosis.

Automatic matches of the figure's words to Homo sapiens gene names (unchecked): BLM, SMAD2, SMAD3, CDH1
